EC 3.2.1.21: beta-glucosidase

Reaction catalysed:
- Hydrolysis of terminal, non-reducing beta-D-glucosyl residues with release of beta-D-glucose
Other names: amygdalase; beta-D-glucoside glucohydrolase; cellobiase; gentobiase
Comments:
- Wide specificity for beta-D-glucosides.
- Some examples also hydrolyze one or more of the following: beta-D-galactosides, alpha-L-arabinosides, beta-D-xylosides and beta-D-fucosides.
Class: Hydrolases (EC 3.-.-.-) > Glycosylases (EC 3.2.-.-) > Glycosidases, i.e. enzymes hydrolyzing O- and S-glycosyl compounds (EC 3.2.1.-)
Pathways recorded on its proteins:
- Glycan metabolism; cellulose degradation (100)
- Glycan metabolism; beta-D-glucan degradation (3)
- Glucan metabolism; xyloglucan degradation (2)

Swiss-Prot proteins (220 in 53 organisms):
- Acetivibrio thermocellus (strain ATCC 27405 / DSM 1237 / JCM 9322 / NBRC 103400 / NCIMB 10682 / NRRL B-4536 / VPI 7372) (Clostridium thermocellum): bglA (P26208), bglB (P14002)
- Agrobacterium sp. (strain ATCC 21400): abg (P12614)
- Agrobacterium tumefaciens: cbg-1 (P27034)
- Arabidopsis thaliana (Mouse-ear cress): BGLU1 (Q3ECW8), BGLU2 (Q9FMD8), BGLU3 (O65458), BGLU4 (Q9ZUI3), BGLU5 (Q8RXN9), BGLU6 (Q682B4), BGLU7 (Q9LZJ1), BGLU8 (Q67XN2), BGLU9 (Q9STP4), BGLU10 (Q93ZI4), BGLU11 (B3H5Q1), BGLU12 (Q9FH03), BGLU13 (Q9LU02), BGLU14 (Q9SLA0), BGLU15 (O64879), BGLU16 (Q9M1D0), BGLU17 (O64882), BGLU19 (Q9LIF9), BGLU20 (Q84WV2), BGLU21 (Q9C525), BGLU22 (Q9C8Y9), BGLU23 (Q9SR37), BGLU24 (Q9LKR7), BGLU26 (O64883), BGLU27 (Q9M1D1), BGLU28 (Q4V3B3), BGLU29 (Q8GXT2), BGLU30 (Q9M1C9), BGLU31 (Q9FLU9), BGLU32 (Q9FLU8), BGLU33 (O48779), TGG4 (Q8GRX1), TGG5 (Q3ECS3), TGG1 (P37702), BGLU40 (Q9FZE0), BGLU41 (Q9FIU7), BGLU42 (Q9FIW4), BGLU43 (Q9LV34), BGLU44 (Q9LV33), BGLU45 (O80689), BGLU46 (O80690), BGLU47 (Q9SVS1)
- Aspergillus aculeatus: P48825
- Aspergillus clavatus (strain ATCC 1007 / CBS 513.65 / DSM 816 / NCTC 3887 / NRRL 1 / QM 1276 / 107): agdC (A1CNK4), bglA (A1CR85), bglE (A1CMH6), bglH (A1CUR8), bglI (A1CA51), btgE (A1C499)
- Aspergillus fischeri (strain ATCC 1020 / DSM 3700 / CBS 544.65 / FGSC A1164 / JCM 1740 / NRRL 181 / WB 181) (Neosartorya fischeri): agdC (A1D1E6), bglA (A1D451), bglE (A1DLJ5), bglF (A1DMR8), bglG (A1DC16), bglH (A1DPG0), bglI (A1DFA8), bglJ (A1DNN8), bglL (A1DCV5), bglM (A1D122), btgE (A1DBG6)
- Aspergillus flavus (strain ATCC 200026 / FGSC A1120 / IAM 13836 / NRRL 3357 / JCM 12722 / SRRC 167): agdC (B8MZ41), bglA (B8NRX2), bglC (B8NGU6), bglD (B8NJF4), bglF (B8NP65), bglG (B8NMR5), bglH (B8NPL7), bglI (B8NDE2), bglM (B8N5S6), btgE (B8MXP5)
- Aspergillus fumigatus (strain ATCC MYA-4609 / CBS 101355 / FGSC A1100 / Af293) (Neosartorya fumigata): agdC (Q4WRH9), bglA (Q4WJJ3), bglE (Q4WD56), bglF (Q4WMU3), bglH (Q4WL79), bglI (Q4WU49), bglJ (Q4WLY1), bglK (Q4WA69), bglL (Q4WGT3), bglM (Q4WR62), btgE (Q4WC60)
- Aspergillus fumigatus (strain CBS 144.89 / FGSC A1163 / CEA10) (Neosartorya fumigata): agdC (B0XNL6), bglA (B0XPE1), bglE (B0YD91), bglF (B0Y7Q8), bglH (B0XM94), bglI (B0Y3M6), bglJ (B0Y8M8), bglK (B0YBJ3), bglL (B0YB65), bglM (B0XPB8), btgE (B0Y9Q9)
- Aspergillus kawachii (strain NBRC 4308) (White koji mold) (Aspergillus awamori var. kawachi): bglA (P87076)
- Aspergillus nidulans (strain FGSC A4 / ATCC 38163 / CBS 112.46 / NRRL 194 / M139) (Emericella nidulans): agdC (Q5AWI5), bglA (Q5B5S8), bglB (Q5BFG8), bglC (Q5BCC6), bglD (Q5AUW5), bglE (Q5AYH8), bglF (Q5B6C6), bglG (Q5B0F4), bglH (Q5B6C7), bglI (Q5BB53), bglJ (Q5AV15), bglK (Q5BA18), bglL (Q5B9F2), bglM (Q5AWD4), bglN (Q5B681), bglO (Q5BG51), btgE (Q5BD29)
- Aspergillus niger (strain ATCC MYA-4892 / CBS 513.88 / FGSC A1513): bglA (A2RAL4), bglD (A2QPK4), bglI (A2R989), bglM (A5ABF5)
- Aspergillus oryzae (strain ATCC 42149 / RIB 40) (Yellow koji mold): agdC (Q2UQV7), bglA (Q2UUD6), bglC (Q2UFP8), bglD (Q2UNR0), bglE (Q2UTX5), bglF (Q2UN12), bglG (Q2U325), bglH (Q2U9M7), bglI (Q2U8Y5), bglM (Q2UDK7), btgE (Q2US39)
- Aspergillus terreus: bglA (D0VKF5)
- Aspergillus terreus (strain NIH 2624 / FGSC A1156): agdC (Q0CMA7), bglA (Q0CTD7), bglF (Q0CI67), bglG (Q0CUC1), bglI (Q0CAF5), bglL (Q0CEF3), bglM (Q0C7L4), btgE (Q0CEX9)
- Aspergillus wentii: P29090
- Bacteroides ovatus (strain ATCC 8483 / DSM 1896 / JCM 5824 / BCRC 10623 / CCUG 4943 / NCTC 11153): BACOVA_02644 (A7LXS8), BACOVA_02659 (A7LXU3)
- Bifidobacterium breve: P94248
- Butyrivibrio fibrisolvens: bglA (P16084)
- Caldicellulosiruptor owensensis (strain ATCC 700167 / DSM 13100 / OL): Calow_0296 (E4Q361)
- Caldicellulosiruptor saccharolyticus (Caldocellum saccharolyticum): bglA (P10482)
- Cavia porcellus (Guinea pig): Gba3 (P97265)
- Cellulomonas fimi: nag3 (Q7WUL3)
- Dickeya chrysanthemi (Pectobacterium chrysanthemi) (Erwinia chrysanthemi): bgxA (Q46684)
- Dictyostelium discoideum (Social amoeba): gluA (Q23892)
- Enterobacter agglomerans (Erwinia herbicola) (Pantoea agglomerans): bglA (Q59437)
- Escherichia coli (strain K12): bglX (P33363)
- Fulvia fulva (Tomato leaf mold) (Passalora fulva): P85516, P85517
- Hominimerdicola alba (Ruminococcus albus): P15885
- Homo sapiens (Human): GBA3 (Q9H227)
- Kluyveromyces marxianus (Yeast) (Candida kefyr): P07337
- Niallia circulans (Bacillus circulans): bglA (Q03506)
- Oryza sativa subsp. indica (Rice): BGLU12 (B8AVF0)
- Oryza sativa subsp. japonica (Rice): BGLU1 (Q5QMT0), BGLU2 (B7F8N7), BGLU3 (Q8RZL1), BGLU4 (Q5N863), BGLU5 (Q5JK35), BGLU6 (Q8L7J2), BGLU7 (Q75I93), BGLU8 (Q75I94), BGLU9 (B7ECS8), BGLU10 (Q7F9K4), BGLU11 (Q7XKV5), BGLU12 (Q7XKV4), BGLU13 (Q7XKV2), BGLU15 (Q7XPY5), BGLU16 (Q7XSK2), BGLU17 (Q7XSK1), BGLU18 (Q7XSK0), BGLU19 (Q0DIT2), BGLU20 (B9FHH2), BGLU21 (Q60DY1), BGLU22 (Q60DX8), BGLU23 (Q6L597), BGLU24 (Q5Z9Z0), BGLU25 (Q0DA21), BGLU26 (A3BMZ5), BGLU27 (Q84YK7), BGLU28 (Q7EXZ4), BGLU29 (A3C053), BGLU30 (Q0J0N4), BGLU31 (B7F7K7), BGLU32 (Q0J0G2), BGLU34 (Q339X2), BGLU35 (Q53NF0), BGLU38 (Q2QSR8)
- Paenibacillus polymyxa (Bacillus polymyxa): bglA (P22073), bglB (P22505)
- Phanerodontia chrysosporium (White-rot fungus) (Sporotrichum pruinosum): BGL1A (Q25BW5), BGL1B (Q25BW4)
- Pongo abelii (Sumatran orangutan) (Pongo pygmaeus abelii): GBA3 (Q5RF65)
- Pyricularia oryzae (strain 70-15 / ATCC MYA-4617 / FGSC 8958) (Rice blast fungus) (Magnaporthe oryzae): cel3A (G4NI45), cel3B (G4N7Z0)
- Saccharomycopsis fibuligera (Yeast): BGL1 (P22506), BGL2 (P22507)
- Salmonella typhimurium (strain LT2 / SGSC1412 / ATCC 700720): bglX (Q56078)
- Schizophyllum commune (Split gill fungus): P29091
- Schizosaccharomyces pombe (strain 972 / ATCC 24843) (Fission yeast): SPBC1683.04 (Q9P6J6)
- Secale cereale (Rye): Q9FYS3
- Thermobispora bispora (Microbispora bispora): bglB (P38645)
- Thermotoga maritima (strain ATCC 43589 / DSM 3109 / JCM 10099 / NBRC 100826 / MSB8): bglA (Q08638)
- Thermotoga neapolitana: bglA (P0C946)
- Thermotoga neapolitana (strain ATCC 49049 / DSM 4359 / NBRC 107923 / NS-E): gghA (B9K7M5)
- Trichophyton mentagrophytes (strain ATCC MYA-4681 / CBS 112371) (Arthroderma benhamiae): ARB_02101 (D4B0X3), ARB_05654 (D4AN50)
- Trifolium repens (Creeping white clover): P26204, LI (P26205)
- Triticum aestivum (Wheat): GLU1A (Q1XIR9), GLU1B (Q1XH05), GLU1C (Q1XH04), GLU1D (D5MTF8)
- Wickerhamomyces anomalus (Yeast) (Hansenula anomala): P06835
- Zea mays (Maize): GLU1 (P49235), GLU2 (Q41761)
